iECIAI39_1322: Transport, Inner Membrane (part 1 of 3)
Organism: Escherichia coli IAI39
328 reactions and 229 genes.

1. 1,2 diacylglycerol transport via flipping (periplasm to cytoplasm, n-C12:0) (12DGR120tipp)
   1,2-Diacyl-sn-glycerol (didodecanoyl, n-C12:0) [periplasm] → 1,2-Diacyl-sn-glycerol (didodecanoyl, n-C12:0) [cytosol]

2. 1,2 diacylglycerol transport via flipping (periplasm to cytoplasm, n-C14:0) (12DGR140tipp)
   1,2-Diacyl-sn-glycerol (ditetradecanoyl, n-C14:0) [periplasm] → 1,2-Diacyl-sn-glycerol (ditetradecanoyl, n-C14:0) [cytosol]

3. 1,2 diacylglycerol transport via flipping (periplasm to cytoplasm, n-C14:1) (12DGR141tipp)
   1,2-Diacyl-sn-glycerol (ditetradec-7-enoyl, n-C14:1) [periplasm] → 1,2-Diacyl-sn-glycerol (ditetradec-7-enoyl, n-C14:1) [cytosol]

4. 1,2 diacylglycerol transport via flipping (periplasm to cytoplasm, n-C16:0) (12DGR160tipp)
   1,2-Diacyl-sn-glycerol (dihexadecanoyl, n-C16:0) [periplasm] → 1,2-Diacyl-sn-glycerol (dihexadecanoyl, n-C16:0) [cytosol]

5. 1,2 diacylglycerol transport via flipping (periplasm to cytoplasm, n-C16:1) (12DGR161tipp)
   1,2-Diacyl-sn-glycerol (dihexadec-9-enoyl, n-C16:1) [periplasm] → 1,2-Diacyl-sn-glycerol (dihexadec-9-enoyl, n-C16:1) [cytosol]

6. 1,2 diacylglycerol transport via flipping (periplasm to cytoplasm, n-C18:0) (12DGR180tipp)
   1,2-Diacyl-sn-glycerol (dioctadecanoyl, n-C18:0) [periplasm] → 1,2-Diacyl-sn-glycerol (dioctadecanoyl, n-C18:0) [cytosol]

7. 2-Acyl-sn-glycero-3-phosphatidate (n-C12:0) transporter via facilitated diffusion (periplasm) (2AGPA120tipp)
   2-dodecanoyl-sn-glycerol 3-phosphate [periplasm] → 2-dodecanoyl-sn-glycerol 3-phosphate [cytosol]
   Genes: ygeD [ECIAI39_3255]

8. 1,2 diacylglycerol transport via flipping (periplasm to cytoplasm, n-C18:1) (12DGR181tipp)
   1,2-Diacyl-sn-glycerol (dioctadec-11-enoyl, n-C18:1) [periplasm] → 1,2-Diacyl-sn-glycerol (dioctadec-11-enoyl, n-C18:1) [cytosol]

9. (R)-Propane-1,2-diol facilitated transport (periplasm) (12PPDRtpp)
   (R)-Propane-1,2-diol [periplasm] ⇌ (R)-Propane-1,2-diol [cytosol]

10. (S)-Propane-1,2-diol facilitated transport (periplasm) (12PPDStpp)
   (S)-Propane-1,2-diol [periplasm] ⇌ (S)-Propane-1,2-diol [cytosol]

11. 1,4-alpha-D-glucan transport via ABC system (periplasm) (14GLUCANabcpp)
   1,4-alpha-D-glucan [periplasm] + ATP [cytosol] + H2O [cytosol] → 1,4-alpha-D-glucan [cytosol] + ADP [cytosol] + H+ [cytosol] + Phosphate [cytosol]
   Genes: malE [ECIAI39_4455] and malF [ECIAI39_4454] and malG [ECIAI39_4453] and malK [ECIAI39_4456]

12. 2-Acyl-sn-glycero-3-phosphatidate (n-C14:0) transporter via facilitated diffusion (periplasm) (2AGPA140tipp)
   2-tetradecanoyl-sn-glycerol 3-phosphate [periplasm] → 2-tetradecanoyl-sn-glycerol 3-phosphate [cytosol]
   Genes: ygeD [ECIAI39_3255]

13. 2-Acyl-sn-glycero-3-phosphatidate (n-C14:1) transporter via facilitated diffusion (periplasm) (2AGPA141tipp)
   2-tetradec-7-enoyl-sn-glycerol 3-phosphate [periplasm] → 2-tetradec-7-enoyl-sn-glycerol 3-phosphate [cytosol]
   Genes: ygeD [ECIAI39_3255]

14. 2,3-diaminopropionate transport in via proton symport (23DAPPAt2pp)
   2,3-diaminopropionate [periplasm] + H+ [periplasm] → 2,3-diaminopropionate [cytosol] + H+ [cytosol]

15. 2-Acyl-sn-glycero-3-phosphatidate (n-C16:0) transporter via facilitated diffusion (periplasm) (2AGPA160tipp)
   2-hexadecanoyl-sn-glycerol 3-phosphate [periplasm] → 2-hexadecanoyl-sn-glycerol 3-phosphate [cytosol]
   Genes: ygeD [ECIAI39_3255]

16. 2-Acyl-sn-glycero-3-phosphatidate (n-C16:1) transporter via facilitated diffusion (periplasm) (2AGPA161tipp)
   2-hexadec-9-enoyl-sn-glycerol 3-phosphate [periplasm] → 2-hexadec-9-enoyl-sn-glycerol 3-phosphate [cytosol]
   Genes: ygeD [ECIAI39_3255]

17. 2-Acyl-sn-glycero-3-phosphatidate (n-C18:0) transporter via facilitated diffusion (periplasm) (2AGPA180tipp)
   2-octadecanoyl-sn-glycerol 3-phosphate [periplasm] → 2-octadecanoyl-sn-glycerol 3-phosphate [cytosol]
   Genes: ygeD [ECIAI39_3255]

18. 2-Acyl-sn-glycero-3-phosphatidate (n-C18:1) transporter via facilitated diffusion (periplasm) (2AGPA181tipp)
   2-octadec-11-enoyl-sn-glycerol 3-phosphate [periplasm] → 2-octadec-11-enoyl-sn-glycerol 3-phosphate [cytosol]
   Genes: ygeD [ECIAI39_3255]

19. 2-Acyl-sn-glycero-3-phosphoethanolamine (n-C12:0) transporter via facilitated diffusion (periplasm) (2AGPE120tipp)
   2-Acyl-sn-glycero-3-phosphoethanolamine (n-C12:0) [periplasm] → 2-Acyl-sn-glycero-3-phosphoethanolamine (n-C12:0) [cytosol]
   Genes: ygeD [ECIAI39_3255]

20. 3-hydroxypropionate transport via proton symport (periplasm) (3HPPtpp)
   3-Hydroxypropanoate [cytosol] + H+ [cytosol] → 3-Hydroxypropanoate [periplasm] + H+ [periplasm]

21. 2-Acyl-sn-glycero-3-phosphoethanolamine (n-C14:0) transporter via facilitated diffusion (periplasm) (2AGPE140tipp)
   2-Acyl-sn-glycero-3-phosphoethanolamine (n-C14:0) [periplasm] → 2-Acyl-sn-glycero-3-phosphoethanolamine (n-C14:0) [cytosol]
   Genes: ygeD [ECIAI39_3255]

22. 2-Acyl-sn-glycero-3-phosphoethanolamine (n-C14:1) transporter via facilitated diffusion (periplasm) (2AGPE141tipp)
   2-Acyl-sn-glycero-3-phosphoethanolamine (n-C14:1) [periplasm] → 2-Acyl-sn-glycero-3-phosphoethanolamine (n-C14:1) [cytosol]
   Genes: ygeD [ECIAI39_3255]

23. Acetoacetate transport via proton symport  (periplasm) (ACACt2pp)
   Acetoacetate [periplasm] + H+ [periplasm] ⇌ Acetoacetate [cytosol] + H+ [cytosol]
   Genes: atoE [ECIAI39_2361]

24. Acetaldehyde reversible transport (periplasm) (ACALDtpp)
   Acetaldehyde [periplasm] ⇌ Acetaldehyde [cytosol]
   Genes: none (spontaneous)

25. 2-Acyl-sn-glycero-3-phosphoethanolamine (n-C16:0) transporter via facilitated diffusion (periplasm) (2AGPE160tipp)
   2-Acyl-sn-glycero-3-phosphoethanolamine (n-C16:0) [periplasm] → 2-Acyl-sn-glycero-3-phosphoethanolamine (n-C16:0) [cytosol]
   Genes: ygeD [ECIAI39_3255]

26. 2-Acyl-sn-glycero-3-phosphoethanolamine (n-C16:1) transporter via facilitated diffusion (periplasm) (2AGPE161tipp)
   2-Acyl-sn-glycero-3-phosphoethanolamine (n-C16:1) [periplasm] → 2-Acyl-sn-glycero-3-phosphoethanolamine (n-C16:1) [cytosol]
   Genes: ygeD [ECIAI39_3255]

27. N-Acetyl-D-glucosamine transport via PEP:Pyr PTS  (periplasm) (ACGAptspp)
   N-Acetyl-D-glucosamine [periplasm] + Phosphoenolpyruvate [cytosol] → N-Acetyl-D-glucosamine 6-phosphate [cytosol] + Pyruvate [cytosol]
   Genes: (crr [ECIAI39_2563] and ptsG [ECIAI39_2060] and ptsH [ECIAI39_2561] and ptsI [ECIAI39_2562]) or (nagE [ECIAI39_0636] and ptsH [ECIAI39_2561] and ptsI [ECIAI39_2562])

28. Pyruvate reversible transport via proton symport (periplasm) (PYRt2rpp)
   H+ [periplasm] + Pyruvate [periplasm] ⇌ H+ [cytosol] + Pyruvate [cytosol]

29. 5-Dehydro-D-gluconate transport via proton symport, reversible (periplasm) (5DGLCNt2rpp)
   5-Dehydro-D-gluconate [periplasm] + H+ [periplasm] ⇌ 5-Dehydro-D-gluconate [cytosol] + H+ [cytosol]
   Genes: idnT [ECIAI39_4738]

30. 2-Acyl-sn-glycero-3-phosphoethanolamine (n-C18:0) transporter via facilitated diffusion (periplasm) (2AGPE180tipp)
   2-Acyl-sn-glycero-3-phosphoethanolamine (n-C18:0) [periplasm] → 2-Acyl-sn-glycero-3-phosphoethanolamine (n-C18:0) [cytosol]
   Genes: ygeD [ECIAI39_3255]

31. 5-Methylthio-D-ribose transport via proton symport (periplasm) (5MTRtpp)
   5-Methylthio-D-ribose [cytosol] + H+ [cytosol] → 5-Methylthio-D-ribose [periplasm] + H+ [periplasm]

32. 2-Acyl-sn-glycero-3-phosphoethanolamine (n-C18:1) transporter via facilitated diffusion (periplasm) (2AGPE181tipp)
   2-Acyl-sn-glycero-3-phosphoethanolamine (n-C18:1) [periplasm] → 2-Acyl-sn-glycero-3-phosphoethanolamine (n-C18:1) [cytosol]
   Genes: ygeD [ECIAI39_3255]

33. Adenosine transport in via proton symport (periplasm) (ADNt2pp_copy2)
   Adenosine [periplasm] + H+ [periplasm] ⇌ Adenosine [cytosol] + H+ [cytosol]
   Genes: xapB [ECIAI39_2548]

34. N-acetyl-D-mannosamine transport via PTS  (periplasm) (ACMANAptspp)
   N-Acetyl-D-mannosamine [periplasm] + Phosphoenolpyruvate [cytosol] → N-Acetyl-D-mannosamine 6-phosphate [cytosol] + Pyruvate [cytosol]
   Genes: manX [ECIAI39_1235] and manY [ECIAI39_1234] and manZ [ECIAI39_1233] and ptsH [ECIAI39_2561] and ptsI [ECIAI39_2562]

35. N-acetylmuramate transport via PEP:Pyr PTS (periplasm) (ACMUMptspp)
   N-Acetylmuramate [periplasm] + Phosphoenolpyruvate [cytosol] → N-acetylmuramate 6-phosphate [cytosol] + Pyruvate [cytosol]
   Genes: crr [ECIAI39_2563] and murP [ECIAI39_2574] and ptsH [ECIAI39_2561] and ptsI [ECIAI39_2562]

36. Adenosylcobalamin transport via ABC system (periplasm) (ADOCBLabcpp)
   Adenosylcobalamin [periplasm] + ATP [cytosol] + H2O [cytosol] → Adenosylcobalamin [cytosol] + ADP [cytosol] + H+ [cytosol] + Phosphate [cytosol]
   Genes: btuC [ECIAI39_1342] and btuD [ECIAI39_1344] and btuF [ECIAI39_0162]

37. N-acetylneuraminate proton symport (periplasm) (ACNAMt2pp)
   N-Acetylneuraminate [periplasm] + H+ [periplasm] → N-Acetylneuraminate [cytosol] + H+ [cytosol]
   Genes: nanT [ECIAI39_3713]

38. O-Acetyl-L-serine export via facilitated transport (ACSERtpp)
   O-Acetyl-L-serine [cytosol] → O-Acetyl-L-serine [periplasm]
   Genes: yfiK [ECIAI39_2786] or eamA [ECIAI39_1835]

39. Acetate reversible transport via proton symport (periplasm) (ACt2rpp)
   Acetate [periplasm] + H+ [periplasm] ⇌ Acetate [cytosol] + H+ [cytosol]

40. Na+/Acetate symport (periplasm) (ACt4pp)
   Acetate [periplasm] + Sodium [periplasm] → Acetate [cytosol] + Sodium [cytosol]
   Genes: actP [ECIAI39_4487]

41. 2-Acyl-sn-glycero-3-phosphoglycerol (n-C12:0) transporter via facilitated diffusion (periplasm) (2AGPG120tipp)
   2-Acyl-sn-glycero-3-phosphoglycerol (n-C12:0) [periplasm] → 2-Acyl-sn-glycero-3-phosphoglycerol (n-C12:0) [cytosol]
   Genes: ygeD [ECIAI39_3255]

42. Adenine transport via proton symport (reversible) (periplasm) (ADEt2rpp)
   Adenine [periplasm] + H+ [periplasm] ⇌ Adenine [cytosol] + H+ [cytosol]
   Genes: yicE [ECIAI39_4176] or yicO [ECIAI39_4264]

43. 2-oxoglutarate reversible transport via symport (periplasm) (AKGt2rpp)
   2-Oxoglutarate [periplasm] + H+ [periplasm] ⇌ 2-Oxoglutarate [cytosol] + H+ [cytosol]
   Genes: kgtP [ECIAI39_2795]

44. D-alanyl-D-alanine (DalaDala) transport via ABC system (periplasm) (ALAALAabcpp)
   D-Alanyl-D-alanine [periplasm] + ATP [cytosol] + H2O [cytosol] → ADP [cytosol] + D-Alanyl-D-alanine [cytosol] + H+ [cytosol] + Phosphate [cytosol]
   Genes: (ddpA [ECIAI39_1751] and ddpB [ECIAI39_1750] and ddpC [ECIAI39_1749] and ddpD [ECIAI39_1748] and ddpF [ECIAI39_1747]) or (dppA [ECIAI39_4053] and dppB [ECIAI39_4052] and dppC [ECIAI39_4051] and dppD [ECIAI39_4050] and dppF [ECIAI39_4049])

45. Adenosine transport in via proton symport (periplasm) (ADNt2pp_copy1)
   Adenosine [periplasm] + H+ [periplasm] → Adenosine [cytosol] + H+ [cytosol]
   Genes: nupG [ECIAI39_3388] or nupC [ECIAI39_2539]

46. 2-Acyl-sn-glycero-3-phosphoglycerol (n-C14:0) transporter via facilitated diffusion (periplasm) (2AGPG140tipp)
   2-Acyl-sn-glycero-3-phosphoglycerol (n-C14:0) [periplasm] → 2-Acyl-sn-glycero-3-phosphoglycerol (n-C14:0) [cytosol]
   Genes: ygeD [ECIAI39_3255]

47. 2-Acyl-sn-glycero-3-phosphoglycerol (n-C14:1) transporter via facilitated diffusion (periplasm) (2AGPG141tipp)
   2-Acyl-sn-glycero-3-phosphoglycerol (n-C14:1) [periplasm] → 2-Acyl-sn-glycero-3-phosphoglycerol (n-C14:1) [cytosol]
   Genes: ygeD [ECIAI39_3255]

48. L-alanine transport via ABC system (periplasm) (ALAabcpp)
   L-Alanine [periplasm] + ATP [cytosol] + H2O [cytosol] → ADP [cytosol] + L-Alanine [cytosol] + H+ [cytosol] + Phosphate [cytosol]
   Genes: livF [ECIAI39_3935] and livG [ECIAI39_3936] and livH [ECIAI39_3938] and livJ [ECIAI39_3941] and livM [ECIAI39_3937]

49. L-alanine transport in via proton symport (periplasm) (ALAt2pp_copy2)
   L-Alanine [periplasm] + H+ [periplasm] ⇌ L-Alanine [cytosol] + H+ [cytosol]

50. 2-Acyl-sn-glycero-3-phosphoglycerol (n-C16:0) transporter via facilitated diffusion (periplasm) (2AGPG160tipp)
   2-Acyl-sn-glycero-3-phosphoglycerol (n-C16:0) [periplasm] → 2-Acyl-sn-glycero-3-phosphoglycerol (n-C16:0) [cytosol]
   Genes: ygeD [ECIAI39_3255]

51. L-alanine transport in via proton symport (periplasm) (ALAt2pp_copy1)
   L-Alanine [periplasm] + H+ [periplasm] → L-Alanine [cytosol] + H+ [cytosol]
   Genes: cycA [ECIAI39_4678]

52. L-alanine transport in via sodium symport (periplasm) (ALAt4pp)
   L-Alanine [periplasm] + Sodium [periplasm] → L-Alanine [cytosol] + Sodium [cytosol]
   Genes: yaaJ [ECIAI39_0006]

53. 2-Acyl-sn-glycero-3-phosphoglycerol (n-C16:1) transporter via facilitated diffusion (periplasm) (2AGPG161tipp)
   2-Acyl-sn-glycero-3-phosphoglycerol (n-C16:1) [periplasm] → 2-Acyl-sn-glycero-3-phosphoglycerol (n-C16:1) [cytosol]
   Genes: ygeD [ECIAI39_3255]

54. 2-Acyl-sn-glycero-3-phosphoglycerol (n-C18:0) transporter via facilitated diffusion (periplasm) (2AGPG180tipp)
   2-Acyl-sn-glycero-3-phosphoglycerol (n-C18:0) [periplasm] → 2-Acyl-sn-glycero-3-phosphoglycerol (n-C18:0) [cytosol]
   Genes: ygeD [ECIAI39_3255]

55. Aerobactin transport via ABC system (periplasm) (ARBTNabcpp)
   Aerobactin [periplasm] + ATP [cytosol] + H2O [cytosol] → ADP [cytosol] + Aerobactin [cytosol] + H+ [cytosol] + Phosphate [cytosol]
   Genes: fhuB [ECIAI39_0157] and fhuC [ECIAI39_0155] and fhuD [ECIAI39_0156]

56. 2-Acyl-sn-glycero-3-phosphoglycerol (n-C18:1) transporter via facilitated diffusion (periplasm) (2AGPG181tipp)
   2-Acyl-sn-glycero-3-phosphoglycerol (n-C18:1) [periplasm] → 2-Acyl-sn-glycero-3-phosphoglycerol (n-C18:1) [cytosol]
   Genes: ygeD [ECIAI39_3255]

57. D-allose transport via ABC system (periplasm) (ALLabcpp)
   D-Allose [periplasm] + ATP [cytosol] + H2O [cytosol] → ADP [cytosol] + D-Allose [cytosol] + H+ [cytosol] + Phosphate [cytosol]
   Genes: alsA [ECIAI39_4511] and alsB [ECIAI39_4512] and alsC [ECIAI39_4510]

58. Arbutin transport via PEP:Pyr PTS (periplasm) (ARBTptspp)
   Arbutin [periplasm] + Phosphoenolpyruvate [cytosol] → Arbutin 6-phosphate [cytosol] + Pyruvate [cytosol]
   Genes: ascF [ECIAI39_2901] and ptsH [ECIAI39_2561] and ptsI [ECIAI39_2562]

59. L-ascorbate transport via PEP:Pyr PTS (periplasm) (ASCBptspp)
   L-Ascorbate [periplasm] + Phosphoenolpyruvate [cytosol] → L-ascorbate-6-phosphate [cytosol] + Pyruvate [cytosol]
   Genes: ptsH [ECIAI39_2561] and ptsI [ECIAI39_2562] and ulaC [ECIAI39_4660] and ulaB [ECIAI39_4659] and ulaA [ECIAI39_4658]

60. L-asparagine transport via ABC system (periplasm) (ASNabcpp)
   L-Asparagine [periplasm] + ATP [cytosol] + H2O [cytosol] → ADP [cytosol] + L-Asparagine [cytosol] + H+ [cytosol] + Phosphate [cytosol]

61. Arsenite efflux via ATP hydrolysis (periplasm) (ASO3t8pp), EC 3.6.3.16
   Arsenite [cytosol] + ATP [cytosol] + H2O [cytosol] → ADP [cytosol] + Arsenite [periplasm] + H+ [cytosol] + Phosphate [cytosol]
   Genes: arsB [ECIAI39_3994]

62. L-aspartate transport via ABC system (periplasm) (ASPabcpp), EC 3.6.3.21
   L-Aspartate [periplasm] + ATP [cytosol] + H2O [cytosol] → ADP [cytosol] + L-Aspartate [cytosol] + H+ [cytosol] + Phosphate [cytosol]
   Genes: gltI [ECIAI39_0623] and gltJ [ECIAI39_0622] and gltK [ECIAI39_0621] and gltL [ECIAI39_0620]

63. L-aspartate transport in via proton symport (periplasm) (ASPt2pp_copy2)
   L-Aspartate [periplasm] + H+ [periplasm] ⇌ L-Aspartate [cytosol] + H+ [cytosol]

64. Aspartate transport via proton symport (2 H) (periplasm) (ASPt2_2pp)
   L-Aspartate [periplasm] + 2 H+ [periplasm] → L-Aspartate [cytosol] + 2 H+ [cytosol]
   Genes: dctA [ECIAI39_4031]

65. L-asparate transport via proton symport (3 H) (periplasm) (ASPt2_3pp)
   L-Aspartate [periplasm] + 3 H+ [periplasm] → L-Aspartate [cytosol] + 3 H+ [cytosol]
   Genes: dcuA [ECIAI39_4603] or dcuB [ECIAI39_4547]

66. L-aspartate transport in via proton symport (periplasm) (ASPt2pp_copy1)
   L-Aspartate [periplasm] + H+ [periplasm] → L-Aspartate [cytosol] + H+ [cytosol]
   Genes: gltP [ECIAI39_4499]

67. Beta-alanine transport in via proton symport (periplasm) (BALAt2pp)
   Beta-Alanine [periplasm] + H+ [periplasm] → Beta-Alanine [cytosol] + H+ [cytosol]
   Genes: cycA [ECIAI39_4678]

68. Biotin transport via proton symport (periplasm) (BTNt2ipp)
   Biotin [periplasm] + H+ [periplasm] → Biotin [cytosol] + H+ [cytosol]

69. L-Cysteinylglycine (Cys-Gly) transport via ABC system (periplasm) (CGLYabcpp)
   ATP [cytosol] + Cys Gly [periplasm] + H2O [cytosol] → ADP [cytosol] + Cys Gly [cytosol] + H+ [cytosol] + Phosphate [cytosol]
   Genes: dppA [ECIAI39_4053] and dppB [ECIAI39_4052] and dppC [ECIAI39_4051] and dppD [ECIAI39_4050] and dppF [ECIAI39_4049]

70. Choline transport via ABC system (periplasm) (CHLabcpp)
   ATP [cytosol] + Choline [periplasm] + H2O [cytosol] → ADP [cytosol] + Choline [cytosol] + H+ [cytosol] + Phosphate [cytosol]
   Genes: yehW [ECIAI39_0868] and yehX [ECIAI39_0867] and yehY [ECIAI39_0866] and yehZ [ECIAI39_0865]

71. Choline transport via proton symport (periplasm) (CHLt2pp)
   Choline [periplasm] + H+ [periplasm] → Choline [cytosol] + H+ [cytosol]
   Genes: betT [ECIAI39_0372] or yeaV [ECIAI39_1252]

72. Butanesulfonate transport via ABC system (periplasm) (BUTSO3abcpp)
   ATP [cytosol] + Butanesulfonate [periplasm] + H2O [cytosol] → ADP [cytosol] + Butanesulfonate [cytosol] + H+ [cytosol] + Phosphate [cytosol]
   Genes: ssuA [ECIAI39_2211] and ssuB [ECIAI39_2214] and ssuC [ECIAI39_2213]

73. Butyrate transport via proton symport, reversible (periplasm) (BUTt2rpp)
   Butyrate (n-C4:0) [periplasm] + H+ [periplasm] ⇌ Butyrate (n-C4:0) [cytosol] + H+ [cytosol]
   Genes: atoE [ECIAI39_2361]

74. Chitobiose transport via PEP:Pyr PTS (periplasm) (CHTBSptspp)
   N,N'-diacetylchitobiose [periplasm] + Phosphoenolpyruvate [cytosol] → Diacetylchitobiose-6-phosphate [cytosol] + Pyruvate [cytosol]
   Genes: ptsI [ECIAI39_2562]

75. Cobinamide transport via ABC system (uptake, periplasm) (CBIuabcpp), EC 3.6.3.33
   ATP [cytosol] + Cobinamide [periplasm] + H2O [cytosol] → ADP [cytosol] + Cobinamide [cytosol] + H+ [cytosol] + Phosphate [cytosol]
   Genes: btuC [ECIAI39_1342] and btuD [ECIAI39_1344] and btuF [ECIAI39_0162]

76. Cob(1)alamin transport via ABC system (periplasm) (CBL1abcpp), EC 3.6.3.33
   ATP [cytosol] + Cob(I)alamin [periplasm] + H2O [cytosol] → ADP [cytosol] + Cob(I)alamin [cytosol] + H+ [cytosol] + Phosphate [cytosol]
   Genes: btuC [ECIAI39_1342] and btuD [ECIAI39_1344] and btuF [ECIAI39_0162]

77. CO2 transporter via diffusion (periplasm) (CO2tpp)
   CO2 [periplasm] ⇌ CO2 [cytosol]
   Genes: none (spontaneous)

78. Cyanate transport via proton symport (periplasm) (CYNTt2pp)
   Cyanate [periplasm] + H+ [periplasm] → Cyanate [cytosol] + H+ [cytosol]
   Genes: cynX [ECIAI39_0337]

79. D-cysteine uptake via ABC system (periplasm) (CYSDabcpp)
   ATP [cytosol] + D-Cysteine [periplasm] + H2O [cytosol] → ADP [cytosol] + D-Cysteine [cytosol] + H+ [cytosol] + Phosphate [cytosol]

80. Coprogen transport via ABC system (periplasm) (CPGNabcpp)
   ATP [cytosol] + Coprogen [periplasm] + H2O [cytosol] → ADP [cytosol] + Coprogen [cytosol] + H+ [cytosol] + Phosphate [cytosol]
   Genes: fhuB [ECIAI39_0157] and fhuC [ECIAI39_0155] and fhuD [ECIAI39_0156]

81. Cytidine transport in via proton symport (periplasm) (CYTDt2pp_copy1)
   Cytidine [periplasm] + H+ [periplasm] → Cytidine [cytosol] + H+ [cytosol]
   Genes: nupC [ECIAI39_2539] or nupG [ECIAI39_3388]

82. Cytidine transport in via proton symport (periplasm) (CYTDt2pp_copy2)
   Cytidine [periplasm] + H+ [periplasm] ⇌ Cytidine [cytosol] + H+ [cytosol]
   Genes: xapB [ECIAI39_2548]

83. D-lactate transport via proton symport (periplasm) (D_LACt2pp)
   H+ [periplasm] + D-Lactate [periplasm] ⇌ H+ [cytosol] + D-Lactate [cytosol]
   Genes: yghK [ECIAI39_3462]

84. L-carnitine transport via ABC system (periplasm) (CRNabcpp)
   ATP [cytosol] + L-Carnitine [periplasm] + H2O [cytosol] → ADP [cytosol] + L-Carnitine [cytosol] + H+ [cytosol] + Phosphate [cytosol]
   Genes: proV [ECIAI39_2867] and proW [ECIAI39_2868] and proX [ECIAI39_2869]

85. L-carnitine outward transport (H+ antiport) (CRNt2rpp)
   L-Carnitine [periplasm] + H+ [periplasm] ⇌ L-Carnitine [cytosol] + H+ [cytosol]
   Genes: proP [ECIAI39_4534]

86. Carnitine/butyrobetaine antiporter (periplasm) (CRNt7pp)
   L-Carnitine [periplasm] + Gamma-butyrobetaine [cytosol] → L-Carnitine [cytosol] + Gamma-butyrobetaine [periplasm]
   Genes: caiT [ECIAI39_0041]

87. Deoxyadenosine transport in via proton symport (periplasm) (DADNt2pp)
   Deoxyadenosine [periplasm] + H+ [periplasm] → Deoxyadenosine [cytosol] + H+ [cytosol]
   Genes: nupG [ECIAI39_3388] or nupC [ECIAI39_2539]

88. Cytosine transport in via proton symport (periplasm) (CSNt2pp)
   Cytosine [periplasm] + H+ [periplasm] → Cytosine [cytosol] + H+ [cytosol]
   Genes: codB [ECIAI39_0344]

89. Crotonobetaine transport via ABC system (periplasm) (CTBTabcpp)
   ATP [cytosol] + Crotonobetaine [periplasm] + H2O [cytosol] → ADP [cytosol] + Crotonobetaine [cytosol] + H+ [cytosol] + Phosphate [cytosol]
   Genes: proV [ECIAI39_2867] and proW [ECIAI39_2868] and proX [ECIAI39_2869]

90. Cronobetaine outward transport (H+ antiport) (CTBTt2rpp)
   Crotonobetaine [periplasm] + H+ [periplasm] ⇌ Crotonobetaine [cytosol] + H+ [cytosol]
   Genes: proP [ECIAI39_4534]

91. D-alanine transport in via proton symport (periplasm) (DALAt2pp)
   D-Alanine [periplasm] + H+ [periplasm] → D-Alanine [cytosol] + H+ [cytosol]
   Genes: cycA [ECIAI39_4678]

92. M-diaminopimelic acid ABC transport (periplasm) (DAPabcpp)
   Meso-2,6-Diaminoheptanedioate [periplasm] + ATP [cytosol] + H2O [cytosol] → Meso-2,6-Diaminoheptanedioate [cytosol] + ADP [cytosol] + H+ [cytosol] + Phosphate [cytosol]

93. Deoxycytidine transport in via proton symport (periplasm) (DCYTt2pp)
   Deoxycytidine [periplasm] + H+ [periplasm] → Deoxycytidine [cytosol] + H+ [cytosol]
   Genes: nupC [ECIAI39_2539] or nupG [ECIAI39_3388]

94. Deoxyinosine transport in via proton symport (periplasm) (DINSt2pp)
   Deoxyinosine [periplasm] + H+ [periplasm] → Deoxyinosine [cytosol] + H+ [cytosol]
   Genes: nupG [ECIAI39_3388]

95. 2-dehydro-3-deoxy-D-gluconate transport via proton symport, reversible (periplasm) (DDGLCNt2rpp)
   2-Dehydro-3-deoxy-D-gluconate [periplasm] + H+ [periplasm] ⇌ 2-Dehydro-3-deoxy-D-gluconate [cytosol] + H+ [cytosol]
   Genes: kdgT [ECIAI39_3086]

96. Deoxyguanosine transport in via proton symport (periplasm) (DGSNt2pp)
   Deoxyguanosine [periplasm] + H+ [periplasm] → Deoxyguanosine [cytosol] + H+ [cytosol]
   Genes: nupG [ECIAI39_3388]

97. Dimethyl sulfoxide transport via diffusion (periplasm) (DMSOtpp)
   Dimethyl sulfoxide [periplasm] ⇌ Dimethyl sulfoxide [cytosol]
   Genes: none (spontaneous)

98. Dihydroxyacetone transport via facilitated diffusion (periplasm) (DHAtpp)
   Dihydroxyacetone [periplasm] ⇌ Dihydroxyacetone [cytosol]

99. D-serine transport in via proton symport (periplasm) (DSERt2pp)
   H+ [periplasm] + D-Serine [periplasm] → H+ [cytosol] + D-Serine [cytosol]
   Genes: cycA [ECIAI39_4678]

100. Ethanesulfonate transport via ABC system (periplasm) (ETHSO3abcpp)
   ATP [cytosol] + Ethanesulfonate [periplasm] + H2O [cytosol] → ADP [cytosol] + Ethanesulfonate [cytosol] + H+ [cytosol] + Phosphate [cytosol]
   Genes: ssuA [ECIAI39_2211] and ssuB [ECIAI39_2214] and ssuC [ECIAI39_2213]

101. Ethanol reversible transport via diffusion (periplasm) (ETOHtrpp)
   Ethanol [periplasm] ⇌ Ethanol [cytosol]
   Genes: none (spontaneous)

102. Fructose-6-phosphate transport via phosphate antiport (periplasm) (F6Pt6_2pp)
   D-Fructose 6-phosphate [periplasm] + 2 Phosphate [cytosol] → D-Fructose 6-phosphate [cytosol] + 2 Phosphate [periplasm]
   Genes: uhpT [ECIAI39_4266]

103. Deoxyuridine transport in via proton symport (periplasm) (DURIt2pp)
   Deoxyuridine [periplasm] + H+ [periplasm] → Deoxyuridine [cytosol] + H+ [cytosol]
   Genes: nupG [ECIAI39_3388] or nupC [ECIAI39_2539]

104. Formaldehyde transport via diffusion (periplasm) (FALDtpp)
   Formaldehyde [periplasm] ⇌ Formaldehyde [cytosol]
   Genes: none (spontaneous)

105. Enterochelin transport (secretion) (FEENTERtpp)
   Enterochelin [cytosol] + H+ [periplasm] → Enterochelin [periplasm] + H+ [cytosol]
   Genes: ybdA [ECIAI39_0568]

106. Sn-glycerol-3-phosphocholine transport via ABC system (periplasm) (G3PCabcpp)
   ATP [cytosol] + Sn-Glycero-3-phosphocholine [periplasm] + H2O [cytosol] → ADP [cytosol] + Sn-Glycero-3-phosphocholine [cytosol] + H+ [cytosol] + Phosphate [cytosol]
   Genes: ugpA [ECIAI39_3932] and ugpB [ECIAI39_3933] and ugpC [ECIAI39_3930] and ugpE [ECIAI39_3931]

107. D-fructuronate transport via proton symport, reversible (periplasm) (FRUURt2rpp)
   D-Fructuronate [periplasm] + H+ [periplasm] ⇌ D-Fructuronate [cytosol] + H+ [cytosol]
   Genes: gntP [ECIAI39_4794]

108. Sn-glycerol-3-phosphoethanolamine transport via ABC system (periplasm) (G3PEabcpp)
   ATP [cytosol] + Sn-Glycero-3-phosphoethanolamine [periplasm] + H2O [cytosol] → ADP [cytosol] + Sn-Glycero-3-phosphoethanolamine [cytosol] + H+ [cytosol] + Phosphate [cytosol]
   Genes: ugpA [ECIAI39_3932] and ugpB [ECIAI39_3933] and ugpC [ECIAI39_3930] and ugpE [ECIAI39_3931]

109. Sn-glycerol-3-phosphoglycerol transport via ABC system (periplasm) (G3PGabcpp)
   ATP [cytosol] + Glycerophosphoglycerol [periplasm] + H2O [cytosol] → ADP [cytosol] + Glycerophosphoglycerol [cytosol] + H+ [cytosol] + Phosphate [cytosol]
   Genes: ugpA [ECIAI39_3932] and ugpB [ECIAI39_3933] and ugpC [ECIAI39_3930] and ugpE [ECIAI39_3931]

110. Fructose transport via PEP:Pyr PTS (f6p generating) (periplasm) (FRUpts2pp)
   D-Fructose [periplasm] + Phosphoenolpyruvate [cytosol] → D-Fructose 6-phosphate [cytosol] + Pyruvate [cytosol]
   Genes: manX [ECIAI39_1235] and manY [ECIAI39_1234] and manZ [ECIAI39_1233] and ptsH [ECIAI39_2561] and ptsI [ECIAI39_2562]

111. D-fructose transport via PEP:Pyr PTS (periplasm) (FRUptspp)
   D-Fructose [periplasm] + Phosphoenolpyruvate [cytosol] → D-Fructose 1-phosphate [cytosol] + Pyruvate [cytosol]
   Genes: fruA [ECIAI39_2307] and fruB [ECIAI39_2309] and ptsH [ECIAI39_2561] and ptsI [ECIAI39_2562]

112. Sn-glycerol-3-phosphoethanolamine transport via ABC system (periplasm) (G3PIabcpp)
   ATP [cytosol] + Sn-Glycero-3-phospho-1-inositol [periplasm] + H2O [cytosol] → ADP [cytosol] + Sn-Glycero-3-phospho-1-inositol [cytosol] + H+ [cytosol] + Phosphate [cytosol]
   Genes: ugpA [ECIAI39_3932] and ugpB [ECIAI39_3933] and ugpC [ECIAI39_3930] and ugpE [ECIAI39_3931]